A logical model

- Kinases: levels 0-1. Several proteins  Reviews: Holmberg, Trends in Biochemical Sciences, 2002 (doi:10.1016/S0968-0004(02)02207-7): NFAT inactivation by pshosphorylation.
- p105, p50: symbol NFKB1; levels 0-1. HGNC:7794  Reviews: Gantke, Cell Research, 2011 (doi:10.1038/cr.2010.173)  Gantke, Immunological Reviews, 2012 (doi:10.1111/j.1600-065X.2012.01104.x).  Papers: Beinke, Molecular and Cellular Biology, 2003 (doi.10.1128/MCB.24.21.9658).  - In BMDMs from BALB/c mice were and RAW264.7 cells.  Roget, Molecular and Cellular Biology, 2012 (doi:10.1128/MCB.01065-12).  - In mouse Bone marrow-derived macrophages (BMDM)  Choi, Journal of Biologica Chemistry, 2010 (doi:10.1074/jbc.M110.158394) - In mouse primary epithelial cells
- MAP3K7: symbol TAK1; levels 0-1. HGNC:6859  Reviews: Kawai, Cell Death and Differentiation, 2006 (doi:10.1038/sj.cdd.4401850)  Troutman, Cell Cycle, 2012 (doi:10.4161/cc.21572)  Chattopadhyay, Cytokine & growth factor reviews, 2014 (doi:10.1016/j.cytogfr.2014.06.002)  Ajibade, Trends in Immunology, 2013 (doi:10.1016/j.it.2013.03.007)
- TAB1/2/3: symbol TAB; levels 0-1. HGNC:18157 HGNC:17075 HGNC:30681  Reviews: Kawai, Cell Death and Differentiation, 2006 (doi:10.1038/sj.cdd.4401850)  Ajibade, Trends in Immunology, 2013 (doi:10.1016/j.it.2013.03.007)
- MAP3K7 cytoplasmic: symbol TAK1c; levels 0-1. Cytoplasmic TAK1  Reviews: Ajibade, Trends in Immunology, 2013 (doi:10.1016/j.it.2013.03.007)  Chattopadhyay, Cytokine & growth factor reviews, 2014 (doi:10.1016/j.cytogfr.2014.06.002)  Papers: Cui, Molecular and Cellular Biology, 2012 (doi:10.1128/MCB.00722-12) - In HEK 293 cells and HeLa cells.
- MAP2K1/2: symbol MAP2K2; levels 0-1. HGNC:6840 HGNC:6842  Reviews: Symons, Trends in Immunology, 2006 (doi:10.1016/j.it.2005.11.007)  Meng, Protein and Cell, 2011 (doi:10.1007/s13238-011-1113-3)  Gantke, Cell Research, 2011 (doi:10.1038/cr.2010.173)  Gantke, Immunological Reviews, 2012 (doi:10.1111/j.1600-065X.2012.01104.x).  Papers: Beinke, Molecular and Cellular Biology, 2003 (doi.10.1128/MCB.24.21.9658).  - In BMDMs from BALB/c mice were and RAW264.7 cells.  Roget, Molecular and Cellular Biology, 2012 (doi:10.1128/MCB.01065-12).  - In mouse Bone marrow-derived macrophages (BMDM)
- MAP2K3/6: symbol MAP2K3; levels 0-1. HGNC:6843 HGNC:6846  Reviews: Symons, Trends in Immunology, 2006 (doi:10.1016/j.it.2005.11.007)  Meng, Protein and Cell, 2011 (doi:10.1007/s13238-011-1113-3)
- MAP2K4/7: symbol MAP2K7; levels 0-1. HGNC:6844 HGNC:6847  Reviews: Symons, Trends in Immunology, 2006 (doi:10.1016/j.it.2005.11.007)  Meng, Protein and Cell, 2011 (doi:10.1007/s13238-011-1113-3)
- RPS6KA1/2, RSK1/3: symbol RPS6KA2; levels 0-1. HGNC:10430 HGNC:10431  Reviews: Cargnello, Microbiology and Molecular Biology Reviews, 2011 (doi:10.1128/MMBR.00031-10)  Papers: Zaru, Nature Immunology, 2007 (doi:10.1038/ni1517) - In mouse Dendritic Cells
- MKNK1/2, MNK1/2: symbol MKNK1; levels 0-1. HGNC:7110 HGNC:7111  Papers: Buxadé, Immunity, 2005 (doi:10.1016/j.immuni.2005.06.009) - In Jurkat T cells
- RPS6KA5/4, MSK1/2: symbol RPS6KA5; levels 0-1. HGNC:10434 HGNC:10433  Reviews: Romeo, Biochemical Journal, 2012 (doi:10.1042/BJ20110289)  Cargnello, Microbiology and Molecular Biology Reviews, 2011 (doi:10.1128/MMBR.00031-10)  Papers: Zaru, Nature Immunology, 2007 (doi:10.1038/ni1517) - In mouse Dendritic Cells  Kaiser, European Journal of Immunology, 2007 (doi:10.1002/eji.200636606) - In T cell lymphoma VL3 cell line
- MAPKAPK2/3, MK2/3: symbol MAPKAPK2; levels 0-1. HGNC:6887 HGNC:6888  Reviews: Shiryaev, cellular Signaling, 2010 (doi:10.1016/j.cellsig.2010.03.002)  Ronkina,  Biochemical Pharmacology, 2010 (doi:10.1016/j.bcp.2010.06.021)  Papers. McGuire, Molecular and Cellular biology, 2013 (doi:10.1128/MCB.01691-12).   - In RAW264.7 cells, BMDM and HeLa cells.
- TTP: symbol ZFP36; levels 0-1. HGNC:12862  Reviews: Blackshear, Biochemical Society Transactions (doi: 10.1042/bst0300945)  Ronkina,  Biochemical Pharmacology, 2010 (doi:10.1016/j.bcp.2010.06.021)  Papers: Ojilvie, The journal of Biological Chemistry, 2009 (doi:10.1074/jbc.M901229200) - In primary murine and human T cells.
- Cyc1: levels 0-1. HGNC:2579  Papers: Gotschel, Experimental Cell Research, 2008 (doi:10.1016/j.yexcr.2007.12.015):GSK3b regulates inhibitoon  b-Catenin, AP-1 and CREB. - In mouse hepatocytes.
- c-FOS: symbol FOS; levels 0-1. HGNC=3796  Reviews: Macián, Oncogene, 2001 (doi:10.1038/sj.onc.1204386): NFAT and AP-1 activation.  Smith-Garvin, Annual Review of Immunology, 2009 (doi:10.1146/annurev.immunol.021908.132706): TCR signaling and activation.   Meng, Protein and Cell, 2011 (doi:10.1007/s13238-011-1113-3):Review of cJun.  Papers:  Appleman, Journal of Immunology, 2002, (doi:10.4049/jimmunol.168.6.2729): CD28 and TCR signals mediate PI3K activation and Cell Cycle progression. - In human primary T cells.  Charvet, The Journal of Biological Chemistry, 2002 (doi:10.1074/jbc.M111627200): VAV1 and VAV2 mediate SRF activ
- c-JUN: symbol JUN; levels 0-1. HGNC=6204  Reviews: Macián, Oncogene, 2001 (doi:10.1038/sj.onc.1204386): NFAT and AP-1 activation.  Dong, Annual Review of Immunology, 2002 (doi:10.1146/annurev.immunol.20.091301.131133): MAP kinases in immune response.  Smith-Garvin, Annual Review of Immunology, 2009 (doi:10.1146/annurev.immunol.021908.132706): TCR signaling and activation.  Meng, Protein and Cell, 2011 (doi:10.1007/s13238-011-1113-3):Review of cJun.  Papers. Gotschel, Experimental Cell Research, 2008 (doi:10.1016/j.yexcr.2007.12.015):GSK3b regulates inhibitoon  b-Catenin, AP-1 and CREB. - In mouse hepatocytes.
- p65/p50 dimer: symbol NFkB; levels 0-1. HGNC:9955 (RELA) HGNC:7794 (NFkB1)  Reviews:  Coudronniere, PNAS, 2000 (10.1073/pnas.060028097): TCR/CD28 activate NFkB through PKC theta  Isakov, Annual Reviews. Immunology, 2002 (doi:10.1146/annurev.immunol.20.120701.074321): PKC theta in TCR/CD28 signaling.  Schulze-Luehrmann, Immunity, 2006 (doi:10.1016/j.immuni.2006.10.010): TCR signaling to NFkB.  Smith-Garvin, Annual Review of Immunology, 2009 (doi:10.1146/annurev.immunol.021908.132706): TCR signaling and activation.  Riha, Self/nonself, 2010 (doi:10.4161/self.1.3.12968): CD28 co-signaling.  Papers: Bauer, The Journal of Biological Chem
- cJUN/cFOS: symbol AP1; levels 0-1. HGNC=6204 HGNC=3796  Reviews: Macián, Oncogene, 2001 (doi:10.1038/sj.onc.1204386): NFAT and AP-1 activation.  Saibil, Current Opinion in Immunology, 2007 (10.1016/j.coi.2007.08.005): Anergy and Cell Cycle.  Zheng, EMBO Reports, 2008 (doi:10.1038/sj.embor.7401138): Anergy in T cells.  Meng, Protein and Cell, 2011 (doi:10.1007/s13238-011-1113-3):Review of cJun.  Papers: Yeh, Molecular and Cellular Biology, 2001 (doi:10.1128/MCB.21.14.4515-4527.2001): CREB and AP-1 promote IL-2 expression. - In Jurkat T-cell clone JH6.2 and the CD28-deficient Jurkat cell clone JF3 , and in human primary T Cells.
- NFAT1/2: symbol NFAT; levels 0-1. HGNC:7776 (NFAT1) HGNC:7775 (NFAT2)  Reviews: Macián, Oncogene, 2001 (doi:10.1038/sj.onc.1204386): NFAT and AP-1 activation.  Hogan, Genes and Development, 2003 (doi:10.1101/gad.1102703.GENES): Calcineurin/NFAT pathway.  Saibil, Current Opinion in Immunology, 2007 (10.1016/j.coi.2007.08.005): Anergy and Cell Cycle.  Zheng, EMBO Reports, 2008 (doi:10.1038/sj.embor.7401138): Anergy in T cells.  Smith-Garvin, Annual Review of Immunology, 2009 (doi:10.1146/annurev.immunol.021908.132706): TCR signaling and activation.  Gachet, General physiology and biophysics, 2009 (PMID: 20093726): Calcineuron/NF
- CREB1: levels 0-1. HGNC:2345  Reviews: Mayr, Nature Reviews. Molecular Cell Biology, 2001 (doi:10.1038/35085068): Review on CREB.  Hemmings, Cold Spring Harbor Perspectives in Biology, 2012 (doi:10.1101/cshperspect.a011189): PI3K pathway.  Papers: Yeh, Molecular and Cellular Biology, 2001 (doi:10.1128/MCB.21.14.4515-4527.2001): CREB and AP-1 promote IL-2 expression. - In Jurkat T-cell clone JH6.2 and the CD28-deficient Jurkat cell clone JF3 , and in human primary T Cells.  Yu, The Journal of Immunology, 2001 (doi:10.4049/jimmunol.166.1.284): CREB activation by TCR/CD28 signals. - In EL4 T lymphoma cells.  Applem
- Beta-catenin: symbol CTNNB1; levels 0-1. HGNC:2514  Reviews: Yu, Immunological Research, 2010 (doi:10.1007/s12026-009-8137-2): b-Catenin in t cell function.  Papers: Gotschel, Experimental Cell Research, 2008 (doi:10.1016/j.yexcr.2007.12.015):GSK3b regulates inhibitoon  b-Catenin, AP-1 and CREB. - In mouse hepatocytes.
- SRF: levels 0-1. HGNC:11291  Papers: Tartare-Deckert, Journal of Biological Chemistry, 2001 (doi:10.1074/jbc.M010588200): Vav2 and Vav1 activate c-Fos Serum Response Element. - In Simian virus 40 T antigen-transfected human leukemic Jurkat T cells (Jurkat-TAg) and Jurkat clone JE6.1.  Charvet, The Journal of Biological Chemistry, 2002 (doi:10.1074/jbc.M111627200): VAV1 and VAV2 mediate SRF activation and c-FOS expresion through RAC1/CDC42 pathways. - In Jurkat T cells (clone JE6.1), and simian virus 40 T antigen-transfected human leukemic Jurkat T cells (Jurkat-TAg).
- Remodeling of Actin cytoskeleton: symbol ActinRem; levels 0-1. Reviews: Tybulewicz, Current Opinion in Immunology, 2005 (doi:10.1016/j.coi.2005.04.003): Review on VAV proteins.   Gu, Immunological Reviews, 2009 (doi:10.1111/j.1600-065X.2008.00751.x): Review on Abl.  Smith-Garvin, Annual Review of Immunology, 2009 (doi:10.1146/annurev.immunol.021908.132706): TCR signaling and activation.  Matalon, Immunological Reviews, 2013 (doi:10.1111/imr.12112): Actin remodeling  Papers: Kaga, Journal of Immunology, 1998: Rac1 in the rearrangement of Cytoskeleton. - In mouse T cell line EL4.  Kim, Nature, 2000 (doi:10.1038/35004513): Regulations of WASp activation. - P
- PICytokines: levels 0-1. Reviews. Kovalovsky, Journal of Neuroimmunology, 2000 (doi:10.1016/S0165-5728(00)00298-8): Th1 and th2 Cytokines.  Macián, Oncogene, 2001 (doi:10.1038/sj.onc.1204386): NFAT and AP-1 activation.  Hermann-Kleiter, BLOOD, 2010 (doi:10.1182/blood-2009-10-233585.): NFAT medaited cytokine expression.
- AICytokines: levels 0-1. Reviews: Kovalovsky, Journal of Neuroimmunology, 2000 (doi:10.1016/S0165-5728(00)00298-8): Th1 and th2 Cytokines.  Macián, Oncogene, 2001 (doi:10.1038/sj.onc.1204386): NFAT and AP-1 activation.  Baine, Immunological Reviews, 2009 (doi:10.1111/j.1600-065X.2009.00817.x): NFAT induces anti-inflammatory cytokins.  Hermann-Kleiter, BLOOD, 2010 (doi:10.1182/blood-2009-10-233585.): NFAT medaited cytokine expression.  Papers: Rincón, Molecular and Cellular Biology, 1997 (PMID:032280): NFAT induce Th2 differentiation. - In T cells from lymph nodes of NFAT-Luc transgenic mice.
- Cell cycle progression: symbol CellCycleProg; levels 0-1. Reviews: Bauer, Molecular Immunology, 2002 (10.1016/S0161-5890(02)00011-1): PKC and Akt are partners in TCR/CD28 signaling.  Okkenhaug, Biochemical Society Transactions, 2004: PI3K role in T cell activation.  Saibil, Current Opinion in Immunology, 2007 (10.1016/j.coi.2007.08.005): Anergy and Cell Cycle.  Smith-Garvin, Annual Review of Immunology, 2009 (doi:10.1146/annurev.immunol.021908.132706): TCR signaling and activation.  Meng, Protein and Cell, 2011 (doi:10.1007/s13238-011-1113-3):Review of cJun.  Newton, Frontiers in Immunology, 2012 (10.3389/fimmu.2012.00151): PTEN in T cells.  Chen, Na
- Survival: levels 0-1. Reviews: Bauer, Molecular Immunology, 2002 (doi:10.1016/S0161-5890(02)00011-1): PKC and Akt are partners in TCR/CD28 signaling.  Okkenhaug, Biochemical Society Transactions, 2004 (doi:10.1042/): PI3K role in T cell activation.  Takada, Nature Reviews. Immunology, 2009 (doi:10.1038/nri2657): T cell homeostasis.  Riha, Self/nonself, 2010 (doi:10.4161/self.1.3.12968): CD28 co-signaling.  Meng, Protein and Cell, 2011 (doi:10.1007/s13238-011-1113-3):Review of cJun.  Hemmings, Cold Spring Harbor Perspectives in Biology, 2012 (doi:10.1101/cshperspect.a011189): PI3K pathway.  Newton, Frontiers in Immu
- Anergy: levels 0-1. Reviews: Macián, Oncogene, 2001 (doi:10.1038/sj.onc.1204386): NFAT and AP-1 activation.  Saibil, Current Opinion in Immunology, 2007 (10.1016/j.coi.2007.08.005): Anergy and Cell Cycle.  Zheng, EMBO Reports, 2008 (doi:10.1038/sj.embor.7401138): Anergy in T cells.  Baine, Immunological Reviews, 2009 (doi:10.1111/j.1600-065X.2009.00817.x): NFAT induces anti-inflammatory cytokins.

Logical rules
- MyD88: level 1 if TLR5; otherwise 0
   inputs: TLR5 (activates)
- TRIF1: level 1 if TLR5; otherwise 0
   inputs: TLR5 (activates)
- TRAF6: level 1 if IRAK1; otherwise 0
   inputs: IRAK1 (activates)
- TCR with phosphorylated ITAMs: level 1 if TCR and (FYN or LCK) and ((not PTPN22 and not CCBLp) or (FYN and LCK)); otherwise 0
   inputs: CCBLp (inhibits), LCK1 (activates), FYN (activates), PTPN22 (inhibits), TCR (activates)
- CD28 with phosphorylated ITAMs: level 1 if CD28 and (LCK or FYN); otherwise 0
   inputs: LCK1 (activates), CD28 (activates), FYN (activates)
- CD6p: level 1 if CD6 and ZAP70; otherwise 0
   inputs: CD6 (activates), ZAP70 (activates)
- LCKr: level 1 if CD45 or LCKr; otherwise 0
   inputs: PTPRC (activates), CSK (inhibits), LCKr (activates)
- LCK1: level 1 if TCR and LCKr and CD4; otherwise 0
   inputs: CD4 (activates), CD28 (activates), PTPN6 (inhibits), PTPN22 (inhibits), TCR (activates), LCKr (activates)
- FYN: level 1 if TCR and LCK and not PTPN6; otherwise 0
   inputs: LCK1 (activates), PTPN6 (inhibits), TCR (activates)
- ABL1: level 1 if FYN or LCK; otherwise 0
   inputs: LCK1 (activates), FYN (activates)
- ZAP70: level 1 if TCRp and (LCK or FYN or ABL1); otherwise 0
   inputs: CCBLp (inhibits), LCK1 (activates), CD28 with phosphorylated ITAMs (activates), FYN (activates), TCR with phosphorylated ITAMs (activates), ABL1 (activates), PTPN22 (inhibits)
- LAT: level 1 if ZAP70 or LCK; otherwise 0
   inputs: LCK1 (activates), ZAP70 (activates)
- SLP-76: level 1 if ZAP70 and (LAT or CD6p) and (not PTPN6 or (GRAP2 and VAV1)); otherwise 0
   inputs: GADS (activates), LAT (activates), PTPN6 (inhibits), ZAP70 (activates), CD6p (activates), VAV1 (activates)
- PIK3CD, P110: level 1 if PIK3R1; otherwise 0
   inputs: p85a (activates)
- BCAP: level 1 if MyD88; otherwise 0
   inputs: MyD88 (activates)
- IRAK4: level 1 if TICAM1 or MyD88; otherwise 0
   inputs: TRIF1 (activates), MyD88 (activates)
- IRAK1: level 1 if IRAK4 and (TICAM1 or MyD88); otherwise 0
   inputs: TRIF1 (activates), IRAK4 (activates), MyD88 (activates)
- CSK: level 1 if PAG1 and not PTPN11; otherwise 0
   inputs: PAG1 (activates), PTPN11 (inhibits)
- DAG: level 1 if PLCg; otherwise 0
   inputs: DGKz and DGKa (inhibits), PLC gamma1 (activates)
- DGKz and DGKa: level 1 if RASGRP1; otherwise 0
   inputs: RASGRP (activates)
- Glk: level 1 if PDPK1 and LCK; otherwise 0
   inputs: PDK1 (activates), LCK1 (activates)
- PRKCQ: level 1 if DAG and VAV1 and (MAP4K3 or PDPK1 or Akt or LCK); otherwise 0
   inputs: PDK1 (activates), Glk (activates), LCK1 (activates), DAG (activates), Akt1/2 (activates), VAV1 (activates)
- GAB2: level 1 if ZAP70 and LAT and GRB2 and GRAP2; otherwise 0
   inputs: ASH (activates), GADS (activates), LAT (activates), ZAP70 (activates)
- GADS: level 1 if LAT; otherwise 0
   inputs: LAT (activates)
- VAV1: level 1 if ZAP70 and SH3BP2 and PIP3; otherwise 0
   inputs: PIP3 (activates), ZAP70 (activates), CD6p (activates), PTPN22 (inhibits), 3BP2 (activates)
- VAV2: level 1 if SH3BP2 and PIP3; otherwise 0
   inputs: PIP3 (activates), 3BP2 (activates)
- ASH: level 1 if LAT or CD28p; otherwise 0
   inputs: LAT (activates), CD28 with phosphorylated ITAMs (activates)
- SOS1: level 1 if GRB2; otherwise 0
   inputs: ASH (activates)
- GSK3b: level 1 if not Akt; otherwise 0
   inputs: Akt1/2 (inhibits)
- HPK1: level 1 if LAT; otherwise 0
   inputs: LAT (activates)
- NEMO, IKKG: level 1 if CARD11a or (TAK1c and TRAF6); otherwise 0
   inputs: TRAF6 (activates), CARD11a (activates), MAP3K7 cytoplasmic (activates)
- IKBa: level 1 if not IKBKB; otherwise 0
   inputs: p65/p50 dimer (activates), CHUK_IKBKB (inhibits)
- CHUK_IKBKB: level 1 if IKBKG and (PKCtheta or MAP3K8 or Camk2 or TAK1c) and (not TNFAIP3 or (PKCtheta and MAP3K8) or (TAK1c and Camk2) or (PKCtheta and Camk2) or (Camk2 and MAP3K8) or (MAP3K8 and TAK1c) or (PKCtheta and TAK1c)); otherwise 0
   inputs: MAP3K8 (activates), A20 (inhibits), PRKCQ (activates), NEMO, IKKG (activates), MAP3K7 cytoplasmic (activates), Camk2a/b (activates)
- MAPK8/9, JNK1/2: level 1 if (MAP3K1 or MAP2K4 or MAP2K7) and (not DUSP or (MAP3K1 and MAP2K4) or (MAP3K1 and MAP2K7) or (MAP2K4 and MAP2K7)); otherwise 0
   inputs: DUSP14, DUSP16 (inhibits), MAP2K4/7 (activates), MEK4, MKK4, JNKK1 (activates), MEKK1 (activates)
- ERK1/2, MAPK1/3: level 1 if MAP2K1 or MAP2K2 or MAP3K8; otherwise 0
   inputs: MAP3K8 (activates), DUSP14, DUSP16 (inhibits), MAP2K1/2 (MAP2K2) (activates), MAP2K1/2 (MAP2K1) (activates)
- P38a: level 1 if not DUSP and (MAP3K1 or MAP2K3 or RAC1p1); level 1 if ZAP70 and MAP3K1 and MAP2K3; level 1 if ZAP70 and MAP3K1 and RAC1p1; level 1 if ZAP70 and MAP2K3 and RAC1p1; level 1 if MAP3K1 and MAP2K3 and RAC1p1; level 1 if ZAP70 and not DUSP and not GADD45A; otherwise 0
   inputs: GADD45A (inhibits), DUSP14, DUSP16 (inhibits), MAP2K3/6 (activates), Phosphorylated RAC1 (activates), ZAP70 (activates), MEKK1 (activates)
- IP3: level 1 if PLCg; otherwise 0
   inputs: PLC gamma1 (activates)
- LIK: level 1 if LCP2 and LCK and ZAP70 and PIP3; otherwise 0
   inputs: PIP3 (activates), LCK1 (activates), SLP-76 (activates), ZAP70 (activates)
- MAP2K1/2 (MAP2K1): level 1 if RAF1 or CDC42 or RAC1p2 or MAP3K1; otherwise 0
   inputs: RAF1 (activates), Phosphorylated RAC2 (activates), G25K (activates), MEKK1 (activates)
- MEKK1: level 1 if CDC42 or MAP4K1 or RAC1p2; otherwise 0
   inputs: HPK1 (activates), Phosphorylated RAC2 (activates), G25K (activates)
- MEK4, MKK4, JNKK1: level 1 if MAP3K1 or MAP3K11; otherwise 0
   inputs: MEKK11 or MLK3 (activates), MEKK1 (activates)
- MEKK11 or MLK3: level 1 if MAP4K1 or RAC1p1; otherwise 0
   inputs: HPK1 (activates), Phosphorylated RAC1 (activates)
- PDK1: level 1 if PIP3 or MAPKAPK2; otherwise 0
   inputs: MAPKAPK2/3, MK2/3 (activates), PIP3 (activates)
- p85a: level 1 if (LCP2 and CD28p) or (PIK3AP1 and (not CBLB or LCP2 or CD28p)); otherwise 0
   inputs: BCAP (activates), SLP-76 (activates), CD28 with phosphorylated ITAMs (activates), RNF56 (inhibits)
- PIP3: level 1 if PI3K and not INPP5D and not PTEN; otherwise 0
   inputs: TEP1 (inhibits), PIK3CD, P110 (activates), SHIP1 (inhibits)
- Akt1/2: level 1 if PIP3 and (mTOR or PDPK1); otherwise 0
   inputs: PDK1 (activates), PIP3 (activates), FRAP (activates)
- PLC gamma1: level 1 if LAT and LCP2 and (ITK or TXK or ZAP70); otherwise 0
   inputs: LIK (activates), SLP-76 (activates), LAT (activates), RLK (activates), ZAP70 (activates)
- FKHR: level 1 if not Akt; otherwise 0
   inputs: Akt1/2 (inhibits)
- P27K: level 1 if Foxo1; otherwise 0
   inputs: FKHR (activates)
- P21C: level 1 if not Akt; otherwise 0
   inputs: Akt1/2 (inhibits)
- BCL2L1: level 1 if NFkB and not BAD; otherwise 0
   inputs: BCL2L8 (inhibits), p65/p50 dimer (activates)
- RHEB2: level 1 if Akt or PDPK1; otherwise 0
   inputs: PDK1 (activates), Akt1/2 (activates)
- RNF56: level 1 if not LCK and not PKCtheta; otherwise 0
   inputs: LCK1 (inhibits), PRKCQ (inhibits)
- CCBLp: level 1 if CCBL and FYN; otherwise 0
   inputs: FYN (activates), CCBL (activates)
- G25K: level 1 if VAV1; otherwise 0
   inputs: VAV1 (activates)
- TEP1: level 1 if Foxo1 and not LCK; otherwise 0
   inputs: LCK1 (inhibits), FKHR (activates)
- SHIP1: level 1 if not LCK; otherwise 0
   inputs: LCK1 (inhibits)
- PTPN6: level 1 if (FYN or LCK) and not ERK; otherwise 0
   inputs: LCK1 (activates), FYN (activates), ERK1/2, MAPK1/3 (inhibits)
- PTPN11: level 1 if GAB2; otherwise 0
   inputs: GAB2 (activates)
- A20: level 1 if NFkB; otherwise 0
   inputs: p65/p50 dimer (activates)
- DUSP14, DUSP16: level 1 if AP1 and CREB1; otherwise 0
   inputs: cJUN/cFOS (activates), CREB1 (activates)
- PAG1: level 1 if FYN and not TCR; otherwise 0
   inputs: FYN (activates), TCR (inhibits)
- PPP3CA/B, CALNA: level 1 if CALM1 and not Cabin1 and not RCAN1 and not Akap5; otherwise 0
   inputs: Akap79 (inhibits), Calmodulin 1 (activates), Calcipressin (inhibits), Cabin1 (inhibits)
- Calmodulin 1: level 1 if Ca; otherwise 0
   inputs: Ca (activates)
- Camk2a/b: level 1 if CALM1; otherwise 0
   inputs: Calmodulin 1 (activates)
- CAMKIV: level 1 if CALM1; otherwise 0
   inputs: Calmodulin 1 (activates)
- CARD11a: level 1 if Bcl10 and Malt1 and CARD11; otherwise 0
   inputs: CIPER (activates), CARMA1 (activates), Malt1 (activates)
- CARMA1: level 1 if PKCtheta; otherwise 0
   inputs: PRKCQ (activates)
- BCL2L8: level 1 if not Akt; otherwise 0
   inputs: Akt1/2 (inhibits)
- Ca: level 1 if IP3; otherwise 0
   inputs: IP3 (activates)
- Cabin1: level 1 if not Camk4; otherwise 0
   inputs: CAMKIV (inhibits)
- Phosphorylated RAC1: level 1 if RAC1 and VAV1; otherwise 0
   inputs: p21-RAC1 or TC25 (activates), VAV1 (activates)
- Phosphorylated RAC2: level 1 if RAC1 and VAV2; otherwise 0
   inputs: VAV2 (activates), p21-RAC1 or TC25 (activates)
- RAF1: level 1 if HRAS; otherwise 0
   inputs: p21Ras, HRAS1 (activates)
- p21Ras, HRAS1: level 1 if (RASGRP1 or SOS) and (not RASA1 or (RASGRP1 and SOS)); otherwise 0
   inputs: SOS1 (activates), RASA1 (inhibits), RASGRP (activates)
- RASGRP: level 1 if DAG and Ca and PKCtheta; otherwise 0
   inputs: DAG (activates), PRKCQ (activates), Ca (activates)
- RLK: level 1 if LCK; otherwise 0
   inputs: LCK1 (activates)
- RSK1: level 1 if ERK; otherwise 0
   inputs: ERK1/2, MAPK1/3 (activates)
- 3BP2: level 1 if LAT and ZAP70; otherwise 0
   inputs: LAT (activates), ZAP70 (activates)
- WASF2: level 1 if RAC1p1 and ABL1; otherwise 0
   inputs: Phosphorylated RAC1 (activates), ABL1 (activates)
- WASp: level 1 if CDC42; otherwise 0
   inputs: G25K (activates)
- HS1: level 1 if ITK and ABL1; otherwise 0
   inputs: LIK (activates), ABL1 (activates)
- ARP2/3 or ACTR2/3: level 1 if (WAS or WAVE) and HCLS1; otherwise 0
   inputs: HS1 (activates), WASF2 (activates), WASp (activates)
- FRAP: level 1 if P38a; otherwise 0
   inputs: P38a (activates)
- MAP3K8: level 1 if (Akt and IKBKB) or ((Akt or IKBKB) and not NFKB1); otherwise 0
   inputs: CHUK_IKBKB (activates), Akt1/2 (activates), p105, p50 (inhibits)
- p105, p50: level 1 if not IKBKB and not MAP3K8; otherwise 0
   inputs: MAP3K8 (inhibits), CHUK_IKBKB (inhibits)
- MAP3K7: level 1 if TAB and TRAF6; otherwise 0
   inputs: TAB1/2/3 (activates), TRAF6 (activates)
- TAB1/2/3: level 1 if TRAF6; otherwise 0
   inputs: TRAF6 (activates)
- MAP3K7 cytoplasmic: level 1 if TAK1; otherwise 0
   inputs: MAP3K7 (activates)
- MAP2K1/2 (MAP2K2): level 1 if MAP3K8; otherwise 0
   inputs: MAP3K8 (activates)
- MAP2K3/6: level 1 if TAK1c; otherwise 0
   inputs: Akt1/2 (inhibits), MAP3K7 cytoplasmic (activates)
- MAP2K4/7: level 1 if TAK1c; otherwise 0
   inputs: MAP3K7 cytoplasmic (activates)
- RPS6KA1/2, RSK1/3: level 1 if MAPKAPK2 or ERK; otherwise 0
   inputs: MAPKAPK2/3, MK2/3 (activates), ERK1/2, MAPK1/3 (activates)
- MKNK1/2, MNK1/2: level 1 if P38a or ERK; otherwise 0
   inputs: P38a (activates), ERK1/2, MAPK1/3 (activates)
- RPS6KA5/4, MSK1/2: level 1 if P38a or ERK; otherwise 0
   inputs: P38a (activates), ERK1/2, MAPK1/3 (activates)
- MAPKAPK2/3, MK2/3: level 1 if P38a; otherwise 0
   inputs: P38a (activates)
- TTP: level 1 if CREB1 and not MAPKAPK2 and not ZFP36; otherwise 0
   inputs: MAPKAPK2/3, MK2/3 (inhibits), TTP (inhibits), CREB1 (activates)
- Cyc1: level 1 if not GSK3b; otherwise 0
   inputs: GSK3b (inhibits)
- c-FOS: level 1 if (ERK or RPS6KA5) and SRF; otherwise 0
   inputs: SRF (activates), RPS6KA5/4, MSK1/2 (activates), ERK1/2, MAPK1/3 (activates)
- c-JUN: level 1 if JNK and not GSK3b; otherwise 0
   inputs: GSK3b (inhibits), MAPK8/9, JNK1/2 (activates)
- p65/p50 dimer: level 1 if (IKBKB or Camk4 or Akt) and not NFKB1 and not NFKBIA; otherwise 0
   inputs: p65/p50 dimer (activates), CHUK_IKBKB (activates), Akt1/2 (activates), CAMKIV (activates), IKBa (inhibits), p105, p50 (inhibits)
- cJUN/cFOS: level 1 if FOS and JUN; otherwise 0
   inputs: c-JUN (activates), c-FOS (activates), cJUN/cFOS (activates)
- NFAT1/2: level 1 if PPP3C and not Kinases; otherwise 0
   inputs: GSK3b (inhibits), Kinases (inhibits), PPP3CA/B, CALNA (activates)
- CREB1: level 1 if RPS6KA1 or Camk2 or Camk4 or RPS6KA2 or RPS6KA5; otherwise 0
   inputs: RSK1 (activates), GSK3b (inhibits), CAMKIV (activates), RPS6KA5/4, MSK1/2 (activates), Camk2a/b (activates), RPS6KA1/2, RSK1/3 (activates)
- Beta-catenin: level 1 if not GSK3b; otherwise 0
   inputs: GSK3b (inhibits)
- SRF: level 1 if RAC1p2 or CDC42 or ERK; otherwise 0
   inputs: Phosphorylated RAC2 (activates), G25K (activates), ERK1/2, MAPK1/3 (activates)
- Remodeling of Actin cytoskeleton: level 1 if ARP; otherwise 0
   inputs: ARP2/3 or ACTR2/3 (activates)
- PICytokines: level 1 if AP1 and NFkB and NFAT and not ZFP36; otherwise 0
   inputs: p65/p50 dimer (activates), TTP (inhibits), NFAT1/2 (activates), cJUN/cFOS (activates), CREB1 (inhibits)
- AICytokines: level 1 if CREB1 and AP1 and NFAT and not ZFP36; otherwise 0
   inputs: TTP (inhibits), NFAT1/2 (activates), cJUN/cFOS (activates), CREB1 (activates)
- Cell cycle progression: level 1 if NFAT and NFkB and AP1 and CREB1 and SRF and not CDKN1A and not CDKN1B; otherwise 0
   inputs: p65/p50 dimer (activates), SRF (activates), P27K (inhibits), NFAT1/2 (activates), cJUN/cFOS (activates), CREB1 (activates), P21C (inhibits)
- Survival: level 1 if AP1 and NFkB and CREB1 and NFAT and Bclxl and not Foxo1; otherwise 0
   inputs: p65/p50 dimer (activates), NFAT1/2 (activates), BCL2L1 (activates), cJUN/cFOS (activates), CREB1 (activates), FKHR (inhibits)
- Anergy: level 1 if NFAT and not AP1; otherwise 0
   inputs: NFAT1/2 (activates), cJUN/cFOS (inhibits)

This is TCR_TLR5_MergedModel_17July2018 (GINsim logical model, repository Gennappio/MicroCpy). (part 3 of 3)